IKK-NF-kappaB cascade ( CD4 T cell receptor signaling (NF-kB cascade) )
Source: INOH, through Pathway Commons. Organism: Homo sapiens.
Genes (8): CHUK, IKBKB, IKBKG, NFKB1, NFKBIA, NFKBIB, NFKBIE, RELA
Pathway Commons derived these pairs by rule from the database's reactions. Any PMIDs belong to those reactions, and may not test the pair. Where INOH names a whole class, such as kinases, every member is listed, tested or not.

Relations between its molecules:
- CHUK changes the state of NFKBIA [PMID 7479976, 7739562, 7796813, 7878466, 8550590, 8601309 and 145 more].
- IKBKB changes the state of NFKBIA [PMID 7479976, 7739562, 7796813, 7878466, 8550590, 8601309 and 151 more]; NFKBIB [PMID 9135156, 9315679, 9346485, 9721103, 9914500, 10593898 and 14 more].
- IKBKG changes the state of NFKBIA [PMID 7739562, 7878466, 8601309, 9135156, 9150141, 9252186 and 31 more].
- CHUK controls phosphorylation of NFKBIA [PMID 7479976, 7739562, 7796813, 7878466, 8550590, 8601309 and 138 more]; NFKBIB [PMID 8657102, 9135156, 9252186, 9315679, 9689078, 9721103 and 15 more]; NFKBIE [PMID 9135156, 9315679, 9721103, 9914500, 10593898, 11973130 and 7 more].
- IKBKB controls phosphorylation of NFKBIA [PMID 7479976, 7739562, 7796813, 7878466, 8550590, 8601309 and 144 more]; NFKBIB [PMID 9135156, 9315679, 9346485, 9721103, 9914500, 10593898 and 14 more]; NFKBIE [PMID 9135156, 9315679, 9721103, 9914500, 10593898, 11973130 and 7 more].
- IKBKG controls phosphorylation of NFKBIA [PMID 7739562, 7878466, 8601309, 9135156, 9150141, 9252186 and 25 more]; NFKBIB [PMID 9135156, 9315679, 9721103, 9914500, 10593898, 10723127 and 12 more]; NFKBIE [PMID 9135156, 9315679, 9721103, 9914500, 10593898, 11973130 and 7 more].
- Found in complexes with one another: NFKB1, NFKBIA, RELA [PMID 9135156, 9556555, 9738011, 9751059, 11973130, 12620219 and 6 more].
- Found in complexes with one another: NFKB1, NFKBIB, RELA [PMID 9135156, 11973130, 12620219, 14743216, 15653317].
- Found in complexes with one another: NFKB1, NFKBIE, RELA [PMID 9135156, 11973130, 12620219, 14743216, 15653317].
- Found in complexes with one another: CHUK, IKBKB, IKBKG [PMID 9346485, 9751059, 9751060, 10893415, 11057907, 11971985 and 10 more].